Operon: adiC
Species: Escherichia coli K-12 MG1655
Database: RegulonDB 14.5
Location: 4335694-4337031, reverse strand
Promoter sequences: the transcription start is the capital letter

Genes in order:
1. adiC (b4115): arginine:agmatine antiporter

Transcription units:
- adiC, from promoter adiCp7 (sigma32), start -171 from adiC, sequence acagtacgtcgtactttatttctgtctttaaagacttctacggtatgacgccgctgcattAtgttagtcagcacagagaac; activated by GadRcs, PhoB-phosphorylated. Weak evidence, PMID 23274360.
